Text mining of the figure suggests these Homo sapiens genes: NFKB1, RELA, RELB, REL, NFKB2, SYT1, GORASP1, WNK1, CD40, ARHGEF7, ASCC1, H3P40, NFKBIA, TNF, IL6, SOX9

Caption: Schematic representation of the cLIUS-induced chondroprotective mechanisms. cLIUS promoted MSC chondrogenesis by inhibiting the cytokine-induced activation of the NFκB signaling pathway by engaging the tIκBα feedback mechanism while upregulating the expression of SOX9, the collagen II transcription factor. It is also posited that cLIUS acts to preserve the mitochondrial potential, which is impacted by cytokines.
Paper: Continuous Low-Intensity Ultrasound Preserves Chondrogenesis of Mesenchymal Stromal Cells in the Presence of Cytokines by Inhibiting NFκB Activation. Sarayu Bhogoju, et al. Biomolecules. 2022 Mar;12(3):434. PMC8946190, F8
Pathway figure: Continuous Low-Intensity Ultrasound Preserves Chondrogenesis of Mesenchymal Stromal Cells in the Presence of Cytokines by Inhibiting NFKB Activation
